iYL1228: Purine Metabolism, Transport
Organism: Klebsiella pneumoniae subsp. pneumoniae MGH 78578
1 reaction and 1 gene.

reaction | equation | compartment | EC | gene rule | PMID
Guanine transport via diffusion (periplasm) | Guanine [periplasm] <=> Guanine [cytosol] | several | - | KPN_01664 | -